Organism: Homo sapiens

Components:
1. PCGF2 (Polycomb group RING finger protein 2, UniProt P35227)
2. RING1 (E3 ubiquitin-protein ligase RING1, UniProt Q06587)
3. YAF2 (YY1-associated factor 2, UniProt Q8IY57)

EC: 2.3.2.27
Evidence: biological system reconstruction evidence based on inference from background scientific knowledge used in manual assertion (ECO:0005547)
References: PMID 22325352, PMID 33202645

Complex: Non-canonical polycomb repressive complex 1.2, RING1-YAF2 variant
Complex Portal accession: CPX-2260
Also called: ncPRC1.2 complex; Non-canonical PRC1 complex

E3 ubiquitin-protein ligase that acts as a transcriptional repressor by mediating the monoubiquitination of Lys-119 of histone H2A, compacting chromatin, stalling RNA polymerase II and transcriptionally silencing genes critical for development.

Properties: The RING1 and PCGF component associate through extensive contacts between partially hydrophilic surfaces of their RING fingers, forming a heterodimeric RING ubiquitin ligase.

Gene Ontology: chromatin (GO:0000785); heterochromatin formation (GO:0031507); PRC1 complex (GO:0035102); negative regulation of DNA-templated transcription (GO:0045892); histone ubiquitin ligase activity (H2A-K119 specific) (GO:0140862)